Regulator: UBC (ubiquitin C)
Species: Homo sapiens
Database: CollecTRI2
Regulator class: candidate transcription cofactor
Content: signed links from curated resources and from text mining of abstracts (ExTRI2); counts in brackets are statements of an increase or a decrease

Activated targets (5):
- CTNNB1 (catenin beta 1): ExTRI2; PMID 32751694
- IL2 (interleukin 2): ExTRI2; PMID 15893736
- KCNQ1 (potassium voltage-gated channel subfamily Q member 1): ExTRI2; PMID 32061949
- PLA2G15 (phospholipase A2 group XV): ExTRI2; PMID 31707382
- PLA2G5 (phospholipase A2 group V): ExTRI2; PMID 31707382

Repressed targets (2):
- GSTP1 (glutathione S-transferase pi 1): ExTRI2; PMID 22926970
- SLC6A8 (solute carrier family 6 member 8): ExTRI2; PMID 31209903

Targets with no sign in the literature, given a positive sign by the database's default rules (7):
- PRKD3 (protein kinase D3): ExTRI2; PMID 28656000
- UBE2J1 (ubiquitin conjugating enzyme E2 J1): ExTRI2; PMID 25083800
- TRIM59 (tripartite motif containing 59): ExTRI2; PMID 28789440
- SNCA (synuclein alpha): ExTRI2; PMID 22479379
- SC5D (sterol-C5-desaturase): ExTRI2; PMID 33389542
- CLN3 (CLN3 lysosomal/endosomal transmembrane protein, battenin): ExTRI2; PMID 23840424
- UBE2N (ubiquitin conjugating enzyme E2 N): ExTRI2; PMID 16129784, 16122702
